# Alpha-aminoadipic semialdehyde synthase, mitochondrial (gene AASS, UniProt Q9UDR5, HMDBP00852, locus 7q31.3); also called LKR, LKR/SDH, LOR, Lysine ketoglutarate reductase, SDH, Saccharopine dehydrogenase

Organism: Homo sapiens
EC: 1.5.1.8, 1.5.1.9
Location: Mitochondrion
General function: Involved in oxidoreductase activity
Specific function: Bifunctional enzyme that catalyzes the first two steps in lysine degradation. The N-terminal and the C-terminal contain lysine-ketoglutarate reductase and saccharopine dehydrogenase activity, respectively.
Domains: AlaDh_PNT_C (PF01262), AlaDh_PNT_N (PF05222), Saccharop_dh (PF03435)

## Reactions
N(6)-(L-1,3-dicarboxypropyl)-L-lysine + NADP+Water = Lysine + Oxoglutaric acid + NADPH (experimental data)
N(6)-(L-1,3-dicarboxypropyl)-L-lysine + NAD+Water = Glutamic acid + Allysine + NADH (experimental data)
reaction R00716 (experimental data)
reaction R02313 (experimental data)

## Pathways
2-aminoadipic 2-oxoadipic aciduria (SMP00719); Glutaric Aciduria Type I (SMP00186); Hyperlysinemia I, Familial (SMP00527); Hyperlysinemia II or Saccharopinuria (SMP00528); L-lysine degradation via saccharopine pathway; Lysine degradation (map00310); Lysine degradation (map00310); Pyridoxine dependency with seizures (SMP00571); Saccharopinuria/Hyperlysinemia II (SMP00239)

## Associated metabolites
L-Lysine; Saccharopine (PMID 17139284, 17016423, 10592235); Allysine; NAD; NADH; NADP; NADPH; L-Glutamic acid (PMID 17139284, 17016423, 9249048, 12226216, 687635); Water; Oxoglutaric acid; Hydrogen Ion

## Gene Ontology
Biological process: L-lysine catabolic process to acetyl-CoA via saccharopine; protein tetramerization; lysine catabolic process; cellular nitrogen compound metabolic process
Cellular component: mitochondrial matrix
Function: oxidoreductase activity; catalytic activity
Molecular function: saccharopine dehydrogenase (NAD+, L-glutamate-forming) activity; saccharopine dehydrogenase (NADP+, L-lysine-forming) activity; nucleotide binding
Process: metabolic process; oxidation reduction

## References
PMID 19608861, PMID 12853948, PMID 10775527